Organism: Homo sapiens
EC: 3.4.21.70
Specific function: Efficient protease with alanine specificity but only little elastolytic activity.
Domains: Trypsin (PF00089)

Pathways:
Pancreatic secretion (map04972); Protein digestion and absorption (map04974)

Associated metabolites:
Elastin

Gene Ontology:
Biological process: proteolysis
Cellular component: extracellular space
Molecular function: serine-type endopeptidase activity

References:
PMID 15489334, PMID 16710414, PMID 2826474, PMID 2460440

Protein: Chymotrypsin-like elastase family member 3A (gene CELA3A, UniProt P09093, HMDBP13385); also called Elastase IIIA, Elastase-3A, Protease E